Pathway figure: Putative Role of Vitamin D for COVID-19 Vaccination
Paper: Putative Role of Vitamin D for COVID-19 Vaccination. Sheng-Kang Chiu, et al. Int J Mol Sci. 2021 Aug;22(16):8988. PMC8396570, F1
Candidate Homo sapiens genes, from OCR of the figure and alias matching: CCL2, CCL7, IFNR, TLR9, TLR3, TLR7, IRAK4, IRF7, IRF3, TLR4, SYK, TRAF6, TBK1, NLRP3

Caption: Overactivation of monocyte-derived macrophages and hyperactivity of inflammation in COVID-19. Several mechanisms can cause the overactivation of macrophages seen in patients with COVID-19. A delayed response by type I interferons leads to enhanced cytopathic effects of microbial threats and promotes the enhanced release of monocyte chemokines by alveolar epithelial cells, resulting in the recruitment of blood monocytes in the lungs. Monocytes differentiate into TH17-like proinflammatory macrophages through the activation of the Janus kinase (JAK)-signal transducer and activator of transcription 3 (STAT3) pathways. Proinflammatory cytokines, including granulocyte-macrophage colony-stimulating factor (GM-CSF), tumor necrosis factor-α (TNFα), and interferon-γ (IFNγ), further promote the recruitment and activation of monocyte-derived macrophages. Oxidized phospholipids (OxPLs) accumulate in infected lung epithelial cells and activate monocyte-derived macrophages through the Toll-like receptor 4 (TLR4)–TRAF6–NFκB pathway. IgG1 is the host antiviral neutralizing antibody, and RNA viruses usually mislead the infected host to produce non-neutralizing IgG3 antibodies. The binding virus and the IgG3 antibody can be taken up by the Fcγ receptor (CD64 or CD32) of macrophages. This process is called antibody-dependent enhancement (ADE). This enables the virus to gain access in order to infect macrophages and to activate the NLRP3 inflammasome, causing the secretion of mature IL-1β and IL-18. Interleukin-1β can enhance the activation of macrophages in an autocrine or paracrine manner, and it also reduces type I interferon production. Activated monocyte-derived macrophages contribute to the COVID-19 cytokine storm by releasing numerous proinflammatory cytokines. CCL, CC-chemokine ligand; CXCL10, CXC-chemokine ligand 10; ISG, interferon-stimulated gene; ITAM, immunoreceptor tyrosine-based activation motif; TRAM, TRIF-related adaptor molecule.
